# EVPL
Organism: Homo sapiens
Identifier: Q92817
Protein name: Envoplakin

Regulation collected from pathway and interaction resources:
Signalling regulators without a cited paper, each activates EVPL: TP63 [Wang]
TP63 (Tumor protein 63) induces transcription of EVPL [ARACNe-GTEx, TRRUST, DoRothEA confidence D; PMID 15988020]
Binding partners, no direction known: PLEKHA5 [SPIKE; PMID 20936779]; PPL [BioGRID, HINT, HPRD, SPIKE; PMID 12432088, 11062259, 9412476, 16713569]

Intercellular roles and location: ecm, intracellular